Regulated operon: sspI
Species: Bacillus subtilis 168
Database: DBTBS 4.1

Genes
Genes Synonyms Direction Genome position Function COG ID
sspI ysfA + 2931692..2931907

sspI-BAC  

Operon evidence: Genome analysis
Reference: Cabrera-Hernandez A & Setlow P (2000)

Promoters

Binding factor Regulation Location Absolute position Binding seq.(cis-element) Experimental evidence
SigG Promoter -43:+4 2931620..2931666 AGAACAGCACATAATAAACCAGGTGCAGGGTTAGAATATACGTATTA Cabrera-Hernandez A & Setlow P (2000): PE
SigG Promoter -43:+4 2931599..2931645 ACATGATGTTATTATATCGCAAGAACAGCACATAATAAACCAGGTGC Cabrera-Hernandez A & Setlow P (2000): PE

Terminator

Terminator sequence Absolute position Position from stop codon Free energy [kcal/mol] Downstream of
TGAAACCGGGTGACAGCGCCCGGTTTTTTTCTTATATA
     >>>>>>>    <<<<<<<
2931917..2931934
10..27
-13.6
sspI
